Pathway figure: Autophagy pathway and relationship to mTOR signaling
Paper: Autophagy modulation for cancer therapy. Zhineng J Yang, et al. Cancer Biol Ther. 2011 Jan 15;11(2):169-176. PMC3230308, F1
Candidate Homo sapiens genes, from OCR of the figure and alias matching: AMBRA1, UVRAG, ATG13, MTOR, PTEN, PML, TSC2, TSC1

Caption: Autophagy pathway and relationship to mTOR signaling. Cellular stress (hypoxia, genotoxic, cytotoxic) activates autophagy as a stress response and cell survival mechanism. Inhibition of cytoprotective autophagy using 3-MA or CQ/HCQ can augment tumor cell death. Inhibition of mTOR induces autophagy, and in certain cellular contexts, excessive or sustained autophagy may promote cell death. mTOR inhibits autophagy by blocking the formation of ULK-Atg13-FIP200 trimeric complex.
